# wrbA-yccJ

Organism: Escherichia coli K-12 MG1655
Source: RegulonDB 14.5
Location: 1066864-1067708, reverse strand
Promoter sequences: the transcription start is the capital letter

Genes in order:
1. wrbA (b1004): NAD(P)H:quinone oxidoreductase
2. yccJ (b1003): PF13993 family protein YccJ

Transcription units:
- wrbA, yccJ, from promoter wrbAp (sigma38), start -50 from wrbA, sequence ataaatcaaataagtggttgtgaaatttgcactctgaaaaggacgtcttatctttaaataAgtggtagcgaatcgctacgg; activated by CsgD, ppGpp. Weak evidence, PMID 32385082.
